Brain mechanisms of dopamine receptor-regulated pain
Differential roles of dopamine D1 and D2 receptors in pain modulation: a review. Minjie Huang, et al. Front Neurol. 2026 May 28;17(NA). PMC13253430, F1

Brain mechanisms of dopamine receptor-regulated pain. This figure comprehensively illustrates the potential bidirectional regulatory roles of dopamine D1 and D2 receptors in pain perception across different brain regions. The key components include: (1) In the amygdala, D1R may enhance pain by increasing basal lateral amygdala (BLA) activity via the cAMP/PKA pathway, while D2R may suppress central amygdala activity to potentially produce analgesic effects; (2) The prefrontal cortex (PFC) likely modulates pain signal transmission in the periventricular gray (PAG) and nucleus accumbens (NAc) through a balance of excitatory and inhibitory neurons during acute and chronic pain states; (3) In the nucleus accumbens (NAc), D1-MSN and D2-MSN may regulate pain via direct and indirect pathways respectively, with their equilibrium influencing pain output in downstream brain regions (e.g., ventral tegmental area [VTA], substantia nigra reticulata (SNr), and ventral pallidum [VP]); and (4) In the anterior cingulate cortex (ACC), D1R and D2R may exert functional antagonism to promote or inhibit pain signal transmission to the thalamus, amygdala, and spinal cord, respectively. Arrows in the figure indicate neural connectivity, and icons represent signal transduction outcomes.The schematic is based on cited references; detailed experimental evidence is provided in the corresponding text sections
